(S)-1,2-Epoxypropane (cpd08346) in ModelSEED biochemistry

formula C3H6O, charge 0, mass 58.0; SMILES C[C@H]1CO1; InChIKey GOOHAUXETOMSMM-VKHMYHEASA-N

Synonyms: (-)-methyloxirane; (-)-propylene oxide; (2S)-2-methyloxirane; (S)-(-)-1,2-epoxypropane; (S)-(-)-propylene oxide; (S)-epoxypropane; (S)-methyloxirane; (S)-propylene oxide

KEGG C11507; MetaCyc S-12-EPOXYPROPANE; ChEBI 28982

Formed in:
- NADH + O2 + H+ + Propene => H2O + NAD + (S)-1,2-Epoxypropane (rxn03995, EC 1.14.13.69)
- 2-(S)-Hydroxypropyl-CoM <=> CoM + (S)-1,2-Epoxypropane (rxn04015, EC 4.4.1.23)